Target: STX19
Organism: Homo sapiens
Identifier: Q8N4C7
Protein name: Syntaxin-19

Regulation collected from pathway and interaction resources:
1. E2F4 (Transcription factor E2F4) regulates transcription of STX19 [HTRIdb; PMID 17531812]
2. FOXP3 (Forkhead box protein P3) regulates transcription of STX19 [HTRIdb; PMID 20554955]
3. Binding partners, no direction known: STXBP1 [HINT, HuRI, IntAct; PMID 25910212, 33961781, 25416956, 32296183]

Intercellular roles and location: intracellular, plasma membrane, transmembrane